# Fluoroquinolone
KEGG drug group DG01549
Also called: New quinolone

[Class]
- Antibacterial
- DG01550  Quinolone

[Members]
- Ofloxacin
- D00453  Ofloxacin (JP19/USP/INN)  <JP/US>
- D08291  Ofloxacin hydrochloride
- Ciprofloxacin
- D00186  Ciprofloxacin (JP19/USP/INN)  <JP/US>
- D02216  Ciprofloxacin hydrochloride (USP); Ciprofloxacin hydrochloride hydrate (JP19)  <JP/US>
- D07702  Ciprofloxacin lactate
- D10822  Ciprofloxacin hydrate (JAN)
- Pefloxacin
- D02306  Pefloxacin (USAN/INN)
- D02307  Pefloxacin mesylate (USAN)
- Enoxacin
- D00310  Enoxacin (USAN/INN)
- D05461  Enoxacin hydrate (JP19)
- D02469  Temafloxacin hydrochloride (JAN/USAN)
- Norfloxacin
- D00210  Norfloxacin (JP19/USP/INN)  <JP>
- D08287  Norfloxacin nicotinate
- Lomefloxacin
- D02318  Lomefloxacin (USAN)
- D00873  Lomefloxacin hydrochloride (JAN/USAN)  <JP>
- D02541  Lomefloxacin mesylate (USAN)
- D01716  Fleroxacin (JAN/USAN/INN)
- D00590  Sparfloxacin (JAN/USAN/INN)
- Rufloxacin
- D02474  Rufloxacin (INN)
- D08496  Rufloxacin hydrochloride
- Grepafloxacin
- C11368  Grepafloxacin
- D02178  Grepafloxacin hydrochloride (JAN/USAN)
- Levofloxacin
- D08120  Levofloxacin (INN)
- D00588  Levofloxacin (USP); Levofloxacin hydrate (JP19)  <JP/US>
- Trovafloxacin
- D08654  Trovafloxacin (INN)
- D02123  Trovafloxacin mesylate (USAN)
- Moxifloxacin
- D08237  Moxifloxacin (INN)
- D00874  Moxifloxacin hydrochloride (JAN/USP)  <JP/US>
- D11618  Moxifloxacin hydrochloride monohydrate  <US>
- Gemifloxacin
- D08012  Gemifloxacin (INN)
- D02471  Gemifloxacin mesylate (USAN)
- Gatifloxacin
- D08011  Gatifloxacin (INN)  <US>
- D00589  Gatifloxacin (USAN); Gatifloxacin hydrate (JP19)  <JP/US>
- D01144  Prulifloxacin (JAN/INN)  <JP>
- Pazufloxacin
- D01153  Pazufloxacin (JAN/INN)
- D05382  Pazufloxacin mesilate (JP19)  <JP>
- D02540  Garenoxacin mesylate (USAN); Garenoxacin mesilate hydrate (JAN)  <JP>
- D02475  Sitafloxacin (USAN); Sitafloxacin hydrate (JAN)  <JP>
- Tosufloxacin
- D02317  Tosufloxacin (USAN)
- D01996  Tosufloxacin tosylate hydrate (JP19)  <JP>
- Delafloxacin
- D09330  Delafloxacin (USAN)
- D09331  Delafloxacin meglumine (USAN)  <US>
- D11933  Levonadifloxacin (INN)
- D10772  Lascufloxacin hydrochloride (JAN)  <JP>
- D01147  Nadifloxacin (JAN/INN)  <JP>
- D08872  Besifloxacin hydrochloride (USAN)  <US>
- Alatrofloxacin
- D07562  Alatrofloxacin (INN)
- D02470  Alatrofloxacin mesylate (USAN)
- Sarafloxacin
- D08506  Sarafloxacin (INN)
- D05802  Sarafloxacin hydrochloride (USAN)
- Amifloxacin
- D02902  Amifloxacin (USAN/INN)
- D02903  Amifloxacin mesylate (USAN)
- Danofloxacin
- D07774  Danofloxacin (INN)
- D03646  Danofloxacin mesylate (USAN)
- D11101  Danofloxacin mesilate hydrate (JAN)
- Difloxacin
- D07828  Difloxacin (INN)
- D03810  Difloxacin hydrochloride (USAN)
- Acorafloxacin
- D10435  Acorafloxacin (USAN/INN)
- D10544  Acorafloxacin hydrochloride (USAN)
- D02473  Enrofloxacin (USP/INN)
- D08156  Marbofloxacin (USP/INN)
- D08299  Orbifloxacin (USP/INN)
- D10575  Finafloxacin (INN)  <US>
- D02463  Balofloxacin hydrate (JAN)
- D02539  Clinafloxacin hydrochloride (USAN)
- D03118  Binfloxacin (USAN/INN)
- D04485  Ibafloxacin (USAN/INN)
- D05605  Premafloxacin (USAN/INN)
- D09782  Cadrofloxacin hydrochloride (JAN)
- D09840  Olamufloxacin mesilate (JAN)

[Comment]
- ATC code: J01MA
